A biosynthetic gene cluster
Organism: Streptomyces  rapamycinicus  NRRL 5491 (NCBI taxon 1343740)
Biosynthetic class: PKS, Type I
Locus: GCA_024298965.1, positions 11098305-11181938. Evidence linking the locus to the compound: Correlation of genomic and metabolomic data [doi:10.1021/acs.jnatprod.3c00767]; Homology-based prediction [doi:10.1021/acs.jnatprod.3c00767]; Gene expression correlated with compound production [doi:10.1021/acs.jnatprod.3c00767]
Annotation: completeness unknown, quality high, entry retired (Invalid locus information GCA_024298965.1).

References: doi:10.1021/acs.jnatprod.3c00767

This cluster makes hygrolansamycin C, hygrocin W, hygrocin C, hygrocin I and 4 more (MIBiG BGC0003087).

Compounds
hygrolansamycin C: C28H35NO8, 513.2363 Da; class Macrocyclic polyketide; SMILES CC[C@@H]1CC[C@]23CC([C@@H](C)[C@](C4=C(C(NC(C/C=C(C)\C(O[C@H](C)[C@@H](O)/C=C/1)=O)=O)=CC(O)=C4)O3)([H])O2)=O; bioactivity: antibacterial at 50.0 µg/mL; structure evidence: NMR [doi:10.1021/acs.jnatprod.3c00767]
hygrocin W: C28H35NO8, 513.2363 Da; class Macrocyclic polyketide; SMILES CC[C@@H]1CC[C@]23CC([C@H](C)[C@@](C4=C(C(NC(C/C=C(C)\C(O[C@H](C)[C@@H](O)/C=C/1)=O)=O)=CC(O)=C4)O3)([H])O2)=O; bioactivity: antibacterial at 50.0 µg/mL; structure evidence: NMR [doi:10.1021/acs.jnatprod.3c00767]
hygrocin C: C28H31NO8, 509.2050 Da; class Macrocyclic polyketide; SMILES CC1=C(O)C2=C(C(C=C(N3)[C@@]4(O)[C@@H](/C=C(C)/C(O[C@@H](C)[C@@H](O)/C=C/[C@@H](CCC2=O)CC)=O)C3=O)=O)C4=C1; structure evidence: NMR [doi:10.1021/acs.jnatprod.3c00767]; database ids npatlas:NPA007164
hygrocin I: C28H31NO8, 509.2050 Da; class Polycyclic polyketide; SMILES CC1=C(O)C=C(C(C=C(N2)C3=C(/C=C(C)/C(O[C@@H](C)[C@@H](O)/C=C/[C@@H](CCC(O)=O)CC)=O)C2=O)=O)C3=C1; bioactivity: antibacterial at 50.0 µg/mL; structure evidence: NMR [doi:10.1021/acs.jnatprod.3c00767]
hygrocin J: C28H31NO8, 509.2050 Da; class Polycyclic polyketide; SMILES OC(CC[C@@H](CC)/C=C/[C@@H]([C@H](C)O)OC(/C(C)=C/C1=C2C(NC1=O)=CC(C3=CC(O)=C(C)C=C32)=O)=O)=O; bioactivity: antibacterial at 50.0 µg/mL; structure evidence: NMR [doi:10.1021/acs.jnatprod.3c00767]
hygrocin X: C28H33NO9, 527.2155 Da; class Macrocyclic polyketide; SMILES OC(CC[C@@H](CC)/C=C/[C@@H]([C@H](C)O)OC(/C(C)=C/[C@H]([C@]1(O)C(N2)=CC(C3=CC(O)=C(C)C=C31)=O)C2=O)=O)=O; bioactivity: antibacterial at 50.0 µg/mL; structure evidence: NMR [doi:10.1021/acs.jnatprod.3c00767]
hygrocin Y: C28H33NO9, 527.2155 Da; class Macrocyclic polyketide; SMILES OC(CC[C@@H](CC)/C=C/[C@@H]([C@H](C)O)OC(/C(C)=C/[C@@H]([C@@]1(O)C(N2)=CC(C3=CC(O)=C(C)C=C31)=O)C2=O)=O)=O; bioactivity: antibacterial at 50.0 µg/mL; structure evidence: NMR [doi:10.1021/acs.jnatprod.3c00767]
hygrocin Z: C28H33NO9, 527.2155 Da; class Macrocyclic polyketide; SMILES CC1=C(O)C=C(C(C=C(N2)[C@]3(O)[C@H](/C=C(C)/C(O[C@@H](C)[C@@H](O)/C=C/[C@@H](CCC(O)=O)CC)=O)C2=O)=O)C3=C1; bioactivity: antibacterial at 50.0 µg/mL; structure evidence: NMR [doi:10.1021/acs.jnatprod.3c00767]